OptFlux repository model AraGEM: Carotenoid biosynthesis - General
Organism: Arabidopsis thaliana
17 reactions and 6 genes.

1. BETA-OHASE 1 (BETA-HYDROXYLASE 1); beta-carotene hydroxylase (R07530_c), EC 1.14.13.-
   alpha-Carotene => Zeinoxanthin  (cytosol)
   Genes: BETA-OHASE 1 [AT4G25700] or BETA-OHASE 2 [AT5G52570]

2. LUT1 (LUTEIN DEFICIENT 1); oxygen binding  [SP:tr:Q6TBX7_ARATH] (R07531_c)
   Zeinoxanthin => Lutein  (cytosol)
   Genes: LUT1 [AT3G53130]

3. BETA-OHASE 1 (BETA-HYDROXYLASE 1); beta-carotene hydroxylase (R07554_c), EC 1.14.13.-
   (2'S)-Deoxymyxol 2'-(2,4-di-O-methyl-alpha-L-fucoside) => (3R,2'S)-Myxol 2'-(2,4-di-O-methyl-alpha-L-fucoside)  (cytosol)
   Genes: BETA-OHASE 1 [AT4G25700] or BETA-OHASE 2 [AT5G52570]

4. BETA-OHASE 1 (BETA-HYDROXYLASE 1); beta-carotene hydroxylase (R07556_c), EC 1.14.13.-
   (2'S)-Deoxymyxol 2'-alpha-L-fucoside => (3R,2'S)-Myxol 2'-alpha-L-fucoside  (cytosol)
   Genes: BETA-OHASE 1 [AT4G25700] or BETA-OHASE 2 [AT5G52570]

5. BETA-OHASE 1 (BETA-HYDROXYLASE 1); beta-carotene hydroxylase (R07558_c), EC 1.14.13.-
   beta-Carotene => beta-Cryptoxanthin  (cytosol)
   Genes: BETA-OHASE 1 [AT4G25700] or BETA-OHASE 2 [AT5G52570]

6. BETA-OHASE 1 (BETA-HYDROXYLASE 1); beta-carotene hydroxylase (R07559_c), EC 1.14.13.-
   beta-Cryptoxanthin => Zeaxanthin  (cytosol)
   Genes: BETA-OHASE 1 [AT4G25700] or BETA-OHASE 2 [AT5G52570]

7. BETA-OHASE 1 (BETA-HYDROXYLASE 1); beta-carotene hydroxylase (R07561_c), EC 1.14.13.-
   Echinenone => 3'-Hydroxyechinenone  (cytosol)
   Genes: BETA-OHASE 1 [AT4G25700] or BETA-OHASE 2 [AT5G52570]

8. BETA-OHASE 1 (BETA-HYDROXYLASE 1); beta-carotene hydroxylase (R07569_c), EC 1.14.13.-
   3'-Hydroxyechinenone => Adonixanthin  (cytosol)
   Genes: BETA-OHASE 1 [AT4G25700] or BETA-OHASE 2 [AT5G52570]

9. BETA-OHASE 1 (BETA-HYDROXYLASE 1); beta-carotene hydroxylase (R07562_c), EC 1.14.13.-
   Echinenone => 3-Hydroxyechinenone  (cytosol)
   Genes: BETA-OHASE 1 [AT4G25700] or BETA-OHASE 2 [AT5G52570]

10. BETA-OHASE 1 (BETA-HYDROXYLASE 1); beta-carotene hydroxylase (R07570_c), EC 1.14.13.-
   3-Hydroxyechinenone => Adonixanthin  (cytosol)
   Genes: BETA-OHASE 1 [AT4G25700] or BETA-OHASE 2 [AT5G52570]

11. BETA-OHASE 1 (BETA-HYDROXYLASE 1); beta-carotene hydroxylase (R07568_c), EC 1.14.13.-
   Canthaxanthin => Phoenicoxanthin  (cytosol)
   Genes: BETA-OHASE 1 [AT4G25700] or BETA-OHASE 2 [AT5G52570]

12. BETA-OHASE 1 (BETA-HYDROXYLASE 1); beta-carotene hydroxylase (R07572_c), EC 1.14.13.-
   Phoenicoxanthin => Astaxanthin  (cytosol)
   Genes: BETA-OHASE 1 [AT4G25700] or BETA-OHASE 2 [AT5G52570]

13. LUT2 (LUTEIN DEFICIENT 2); lycopene epsilon cyclase (R07840_c), EC 1.14.-.-
   delta-Carotene => epsilon-Carotene  (cytosol)
   Genes: LUT2 [AT5G57030]

14. LUT1 (LUTEIN DEFICIENT 1); oxygen binding  [SP:tr:Q6TBX7_ARATH] (R07850_c)
   alpha-Carotene => alpha-Cryptoxanthin  (cytosol)
   Genes: LUT1 [AT3G53130]

15. BETA-OHASE 1 (BETA-HYDROXYLASE 1); beta-carotene hydroxylase (R07851_c), EC 1.14.13.-
   alpha-Cryptoxanthin => Lutein  (cytosol)
   Genes: BETA-OHASE 1 [AT4G25700] or BETA-OHASE 2 [AT5G52570]

16. LYC (LYCOPENE CYCLASE); lycopene beta cyclase (R07856_c), EC 1.14.-.-
   beta-Zeacarotene => 7,8-Dihydro-beta-carotene  (cytosol)
   Genes: LYC [AT3G10230]

17. PSY (PHYTOENE SYNTHASE); geranylgeranyl-diphosphate geranylgeranyltransferase (R07916_c), EC 2.5.1.32
   Geranylgeranyl diphosphate => Phytoene  (cytosol)
   Genes: PSY [AT5G17230]